Reaction: beta-D-apiofuranosyl-(1->6)-D-glucose + a 7-hydroxyisoflavone = a 7-[beta-D-apiofuranosyl-(1->6)-beta-D-glucopyranosyloxy]isoflavonoid + H2O
Mass and charge balanced.
Compounds:
- beta-D-apiofuranosyl-(1->6)-D-glucose (MNXM1106905; metacycM:CPD-9004), C11H20O10, charge 0, SMILES OC[C@@]1(O)CO[C@@H](OC[C@H]2O[C@@H](O)[C@H](O)[C@@H](O)[C@@H]2O)[C@@H]1O
- a 7-hydroxyisoflavone (MNXM734634; metacycM:7-hydroxyisoflavones), C15H4O3*8, charge 0, SMILES [*]C1=CC(C2C(=O)C3=C([*])C([*])=C(O)C([*])=C3OC2[*])=C([*])C([*])=C1[*]
- a 7-[beta-D-apiofuranosyl-(1->6)-beta-D-glucopyranosyloxy]isoflavonoid (MNXM148723; metacycM:Apiofuranosylglu-7-hydroxyisoflavonoids), C26H22O12*8, charge 0, SMILES [*]C1=CC(C2C(=O)C3=C([*])C([*])=C(O[C@@H]4O[C@@H](CO[C@@H]5OC[C@](O)(CO)[C@H]5O)[C@@H](O)[C@H](O)[C@H]4O)C([*])=C3OC2[*])=C([*])C([*])=C1[*]
- H2O (WATER; mnx:WATER), H2O, charge 0, SMILES [H]O[H]

The same reaction in each source database:
- MetaCyc: a 7-[beta-D-apiofuranosyl-(1->6)-beta-D-glucopyranosyloxy]isoflavonoid + H2O => a 7-hydroxyisoflavone + beta-D-apiofuranosyl-(1->6)-D-glucose

Names: beta-apiosyl-beta-glucosidase
EC numbers: 3.2.1.161 (beta-apiosyl-beta-glucosidase)
Source identifiers: MetaCyc RXN-9156
MetaNetX MNXR122661
